BRWD1: innate immunity interactions
Curated in InnateDB. Organism: Homo sapiens.

- APP physically associates with BRWD1 (physical association). protein array, PMID 21832049